Organism: Homo sapiens
Source: CORUM
Cell line: U2OS cells
Purification: two hybrid; gst pull down; surface plasmon resonance
Reference: PMID 10770935

Subunits (2):
- MED1 (mediator complex subunit 1): Mediator of RNA polymerase II transcription subunit 1
- ESR1 (estrogen receptor 1): Estrogen receptor

Complex: ESR1-MED1 complex
MED1(DRIP205) interacts selectively with the estrogen receptor ligand-binding domain (LBD) in a ligand-dependent manner that is enhanced by agonist and inhibited by antagonists such as tamoxifen and raloxifene. ESR1 also interacts with other subunits of the DRIP complex (MED14/DRIP77 and MED12/DRIP240) but only interaction with MED1 is estradiol-dependent.
Synonyms: ESR1-DRIP205 complex
Functions: nucleus; regulation of DNA-templated transcription; response to estradiol; cellular response to hormone stimulus
Drugs: Using luciferase reporter gene experiments, it was shown that estradiol (E2) increases the activity of the ESR1-MED1 complex (PMID: 10770935). As of note, for these experiments only a 190-amino acid MED1 fragment, containing both NR boxes (205-Box) was used. Tamoxifen and raloxifene were found to inhibit formation of the complex.
